# IL6ST-JAK1-LMO4-PTPN11-SOCS3 complex

Organism: Homo sapiens
Source: CORUM
Cell line: HepG2 cells
Purification: anti tag coimmunoprecipitation; western blot; flag tag
Reference: PMID 15677447

LMO proteins may exert their biological functions via regulating cytokine signaling. Consistent with this hypothesis are the overlapping physiological roles between the gp130/JAK-STAT pathway and the LMO family. LMO4 associates with the gp130 complex and IL-6 may enhance its association (PMID: 15677447). Another component of the complex is the Janus kinase JAK1. The JAKs transduce cytokine signaling through the JAK-STAT pathway, which regulates the transcription of several genes involved in inflammatory, immune and cancer conditions, and phophorylate specific tyrosine residues in the cytoplasmic portion of gp130(PMID: 35631587, 15677447).

Subunits (5):
- JAK1 (Janus kinase 1): Tyrosine-protein kinase JAK1
- PTPN11 (protein tyrosine phosphatase non-receptor type 11): Tyrosine-protein phosphatase non-receptor type 11
- SOCS3 (suppressor of cytokine signaling 3): Suppressor of cytokine signaling 3
- LMO4 (LIM domain only 4): LIM domain transcription factor LMO4
- IL6ST (interleukin 6 cytokine family signal transducer): Interleukin-6 receptor subunit beta

Synonyms: LMO4-gp130 complex
Functions: protein phosphorylation; cytokine-mediated signaling pathway; positive regulation of DNA-templated transcription
